5-((3-fluoromethoxy)phenyl)-3-(1-phenylethylamino)-1-(4-trifluoromethylphenyl)pyrrolidin-2-one
Rattus norvegicus, Comparative Toxicogenomics Database, MeSH C554672

Effects on cell and tissue processes:
- [disodium (R,R)-5-(2-((2-(3-chlorophenyl)-2-hydroxyethyl)-amino)propyl)-1,3-benzodioxole-2,3-dicarboxylate results in increased import into cell] which results in increased import of 5-((3-fluoromethoxy)phenyl)-3-(1-phenylethylamino)-1-(4-trifluoromethylphenyl)pyrrolidin-2-one, in Adipose Tissue, Brown (PMID 29650773)
- [Rimonabant results in decreased import into cell] which results in decreased import of 5-((3-fluoromethoxy)phenyl)-3-(1-phenylethylamino)-1-(4-trifluoromethylphenyl)pyrrolidin-2-one, in Adipose Tissue, Brown (PMID 29650773)
